MNXR192962: reaction in the MetaNetX namespace

Reaction: GDP-D-erythro-alpha-D-gluco-octose (MNXM1100735) = GDP-alpha-D-lincosamide (MNXM1132245)
Not balanced or not checked.
Compounds:
- GDP-D-erythro-alpha-D-gluco-octose (MNXM1100735; metacycM:CPD-17019), C18H27N5O18P2, charge -2, SMILES NC1=NC2=C(N=CN2[C@@H]2O[C@H](COP(=O)([O-])OP(=O)([O-])O[C@H]3O[C@H]([C@H](O)[C@H](O)CO)[C@@H](O)[C@H](O)[C@H]3O)[C@@H](O)[C@H]2O)C(=O)N1
- GDP-alpha-D-lincosamide (MNXM1132245; chebi:229681), C18H29N6O16P2, charge -1, SMILES C[C@@H](O)[C@@H]([NH3+])[C@H]1O[C@H](OP(=O)([O-])OP(=O)([O-])OC[C@H]2O[C@@H](N3C=NC4=C3N=C(N)NC4=O)[C@H](O)[C@@H]2O)[C@H](O)[C@@H](O)[C@H]1O

The same reaction in each source database:
- MetaCyc RXN-21212: GDP-D-erythro-alpha-D-gluco-octose => GDP-D-alpha-D-lincosamide
